Data on one enzyme class from the literature (BRENDA) (part 3 of 3)
Reaction: 5,10-methenyltetrahydrofolate + H2O = 10-formyltetrahydrofolate

Subunits:
- structure of the TaMTHFDC-NADP+ complex dimer, overview; Thermoplasma acidophilum [Lee 2011]
- x * 31000, SDS-PAGE; Methanosarcina barkeri [Buchenau 2004]
- x * 318700, calculated from sequence; Methanosarcina barkeri [Buchenau 2004]
- dimer; Escherichia coli, Saccharomyces cerevisiae [Ljungdahl 1986, Clark 1982b, D'Ari 1991, Cheung 1997, Pawelek 1998]
- dimer (2 * 22000, SDS-PAGE); Methylorubrum extorquens [Pomper 1999]
- dimer (2 * 25500, SDS-PAGE); Clostridium formicaceticum [Ljungdahl 1986, Clark 1982b]
- dimer (2 * 31000, SDS-PAGE); Escherichia coli [Kirk 1995]
- dimer (2 * 32000); Drosophila melanogaster, Escherichia coli [Cheung 1997]
- dimer (2 * 35000, SDS-PAGE); Escherichia coli [D'Ari 1991]
- dimer (the TaMTHFDC structure is a dimer with a polar interface, as well as a NADP+ binding site that shows minor conformational change, structure comparisons, overview); Thermoplasma acidophilum [Lee 2011]
- dimer (x-ray crystallography); Thermoplasma acidophilum DSM 1728 [Kim 2008]
- homodimer; Leishmania major [Eadsforth 2012a]
- homodimer (2 * 30000, SDS-PAGE); Pseudomonas aeruginosa [Eadsforth 2012b]
- monomer (1 * 100000, SDS-PAGE, single polypeptide chain); Sus scrofa [Tan 1977]
- monomer (1 * 58000); Pisum sativum [Kirk 1995]

Molecular weight:
- 100000 Da; Sus scrofa [Tan 1977, Pawelek 1998]
- 100000 Da (SDS-PAGE); Saccharomyces cerevisiae [Pawelek 1998]
- 100000 Da (gel filtration); Sus scrofa [Tan 1979]
- 150000 Da (gel filtration); Sus scrofa [Tan 1977]
- 200000 Da (gel filtration); Aedes aegypti [Jaffe 1980]
- 218000 Da (isoenzyme); Sus scrofa [Jaffe 1980]
- 22000 Da (2 * 22000, SDS-PAGE); Methylorubrum extorquens [Pomper 1999]
- 25500 Da (2 * 25500, SDS-PAGE); Clostridium formicaceticum [Ljungdahl 1986, Clark 1982b]
- 30000 Da (2 * 30000, SDS-PAGE); Pseudomonas aeruginosa [Eadsforth 2012b]
- 30600 Da (estimated from amino acid sequence); Thermoplasma acidophilum DSM 1728 [Kim 2008]
- 31000 Da (SDS-PAGE); Escherichia coli [Kirk 1995]
- 31000 Da (x * 31000, SDS-PAGE); Methanosarcina barkeri [Buchenau 2004]
- 31060 Da (calculated from amino acid sequence); Escherichia coli [D'Ari 1991]
- 318700 Da (x * 318700, calculated from sequence); Methanosarcina barkeri [Buchenau 2004]
- 32000 Da (2 * 32000); Drosophila melanogaster, Escherichia coli [Cheung 1997]
- 34000 Da (MTHFD2 evolves from a trifunctional dehydrogenase-cyclohydrolase-synthetase precursor with the loss of synthetase function); Homo sapiens [Christensen 2008]
- 34000 Da (SDS-PAGE); Mus musculus [Pawelek 1998]
- 35000 Da (SDS-PAGE); Escherichia coli [D'Ari 1991]
- 36700 Da; Homo sapiens [Shin 2017]
- 38500 Da (SDS-PAGE); Pisum sativum [Kirk 1995]
- 40000 Da (Western blot analysis, cross-reactivity with purified pea enzyme); Vicia faba, Triticum aestivum, Hordeum vulgare, Zea mays, Neurospora sp. [Kirk 1995]
- 41000 Da (sedimentation equilibrium centrifugation); Clostridium formicaceticum [Ljungdahl 1986, Clark 1982b]
- 45000 Da (gel filtration); Methylorubrum extorquens [Pomper 1999]
- 57000 Da (SDS-PAGE); Pisum sativum [Cossins 1993]
- 58000 Da (gel filtration); Pisum sativum [Kirk 1995]
- 60000 Da (gel filtration); Pisum sativum, Pseudomonas aeruginosa [Cossins 1993, Eadsforth 2012b]
- 65000 Da (recombinant detagged enzyme, gel filtration); Leishmania major [Eadsforth 2012a]
- 70000 Da (gel filtration); Escherichia coli [D'Ari 1991]

pH optimum:
- 6.5; Pisum sativum, Aedes aegypti [Cossins 1993, Jaffe 1980]
- 6.6-7.6; Clostridium formicaceticum [Ljungdahl 1986, Clark 1982b]
- 7; Clostridium formicaceticum [Ljungdahl 1986]
- 7 (assay at); Rattus norvegicus [Baggott 2003]
- 7.3 (assay at); Homo sapiens, Leishmania major [Pawelek 2000, Murta 2009]
- 7.6 (assay at); Clostridium perfringens, Escherichia coli [Aluri 2016, Sah 2015]
- 7.7; Pisum sativum [Suzuki 1973]
- 8 (assay at); Methanosarcina barkeri [Buchenau 2004]
- 8.5; Drosophila melanogaster, Escherichia coli [Cheung 1997]
- 8.5 (bifunctional enzyme); Escherichia coli [D'Ari 1991]

pH range:
- 4-7 (5-formyltetrahydrofolate formation); Rattus norvegicus [Baggott 2003]
- 5.8-8; Clostridium formicaceticum [Ljungdahl 1986, Clark 1982b]

Temperature optimum:
- 23 °C (assay at); Rattus norvegicus [Baggott 2003]
- 27 °C (assay at); Leishmania major [Murta 2009]
- 30 °C (assay at); Homo sapiens, Escherichia coli [Sundararajan 2002, Sah 2015]
- 37 °C (assay at); Methanosarcina barkeri [Buchenau 2004]

Thermal stability:
- 45 °C (loses activity rapidly above, after 2 min at 55°C 33% activity remains, after 2 min at 65°C 4% activity remains); Clostridium formicaceticum [Clark 1982b]
- 50-60 °C (67% activity lost at 50°C for 5 min, 80% activity lost at 50°C for 10 min, 91% activity lost at 60°C for 5 min); Pisum sativum [Suzuki 1973]
- 55 °C (70% activity lost within 2 min, rapidly inactivated at temperatures above); Clostridium formicaceticum [Ljungdahl 1986]

Stability:
- purified enzyme stored in 20% glycerol, 0.1 M potassium phosphate pH 7.3 stable for about 1 week; Sus scrofa [Tan 1977]
- quite unstable, loses all activity after 96 h of storage; Bos taurus [Tan 1977]
- unstable, stabilized by addition of 25% glycerol; Pisum sativum [Suzuki 1973]

Storage:
- -20°C purified enzyme in 50% glycerol, 95% active after 6 months; Escherichia coli [D'Ari 1991]
- -20°C, 25% glycerol, 20% cyclohydrolase activity remains after 1 month; Pisum sativum [Kirk 1995]
- -20°C, loses 15% activity in 1 day, 50% in 5 days and 70% in 30 days; Sus scrofa [Tabor 1959]
- -80°C, 50 mM potassium phosphate, 30% glycerol buffer, stable for over 1 month; Homo sapiens [Pelletier 1994]
- 0°C, relatively unstable, losing 40% activity in 1 day and 75% in 4 days; Sus scrofa [Tabor 1959]
- 4°C, 25% glycerol, 60% cyclohydrolase activity remains after 1 month; Pisum sativum [Kirk 1995]
- 5°C, 50 mM phosphate buffer, pH 7.0, stable for at least 1 week; Clostridium formicaceticum [Ljungdahl 1986, Clark 1982b]

Organic solvents:
- Glycerol; Sus scrofa [Tan 1977]

Crystal structure:
- crystal structure of DC301, the cytosolic DC domain of the trifunctional enzyme; Homo sapiens [Schmidt 2000]
- crystal structure of the enzyme (MTHFD2) in complex with a substrate-based inhibitor and the enzyme cofactors NAD+ and inorganic phosphate; Homo sapiens [Gustafsson 2017]
- hanging drop vapor diffusion method, using 25% (w/v) PEG 3350 and 0.2 M magnesium formate; Pseudomonas aeruginosa [Eadsforth 2012b]
- in the presence of NADP+, at 22°C, using polyethylene glycol 4000 as a precipitant, sitting drop vapour diffusion method; Thermoplasma acidophilum DSM 1728 [Kim 2008]
- purified enzyme free and in complex with NADP+, sitting drop vapour diffusion method, mixing of 1.8 mg/ml protein in 10 mM Tris-HCl, 50 mM KCl, and 2 mM DTT, with 18% PEG 4000, 400 mM NaCl, and 100 mM Tris-HCl, pH 8.0 at 22°C, 5 mM NADP+ is added during crystallization, X-ray diffraction structure determination and analysis, molecular replacement; Thermoplasma acidophilum [Lee 2011]
- purified recombinant apo-DHCH, hanging drop vapor diffusion, mixing of 0.002 ml 9 mg/ml protein in 50 mM TrisHCl, 100 mM NaCl, pH 7.5, with 0.002 ml reservoir solution containing 20% PEG 3350 and 0.2 M ammonium acetate, equilibration against 0.07 ml of reservoir solution at 22°C, 3 days, X-ray diffraction structure determination and analysis at 2.7 A resolution, modelling; Leishmania major [Eadsforth 2012a]
- small platelike crystals belong to body centered orthorhombic space group I222; Escherichia coli [Cheung 1997]

Cloning:
- 6His-tagged enzyme is expressed in Escherichia coli; Homo sapiens [Shin 2017]
- amplified genomic library transformed into yest YA3-1, yeast-DNA transformed into Escherichia coli K38 pBKe, gene folD encoding PPDC expressed; Photobacterium phosphoreum [Pawelek 1996]
- bifunctional dehydrogenase/cyclohydrolase portion of the cytoplasmic trifunctional enzyme cloned and heterologous expressed in the yeast strain YA3-1; Homo sapiens [Pawelek 1996]
- cDNA encoding bifunctional enzyme cloned and expressed in Escherichia coli K38; Homo sapiens [Pawelek 1998]
- cDNA encoding trifunctional enzyme used to complete the purine auxotrophic yeast strain YA3-1; Rattus norvegicus [Pawelek 1996]
- deletion of the MIS1 gene has little effect; Saccharomyces cerevisiae [Christensen 2008]
- DNA fragment containing the bifunctional enzyme from Escherichia coli BE cloned and transformed into Escherichia coli BL21 for protein expression; Escherichia coli [Cheung 1997]
- expressed in Escherichia coli BL21(DE3) cells; Pseudomonas aeruginosa [Eadsforth 2012b]
- expressed in Escherichia coli strain BL21 (DE3); Thermoplasma acidophilum DSM 1728 [Kim 2008]
- expression in Escherichia coli BL21; Clostridium perfringens [Aluri 2016]
- expression in Escherichia coli BL21(DE3); Homo sapiens [Gustafsson 2017]
- expression of the His-tagged enzyme in Escherichia coli; Leishmania major [Eadsforth 2012a]
- expression of the N-terminally 6-His-tagged MTHFDC in Escherichia coli strain BL21(DE3); Thermoplasma acidophilum [Lee 2011]
- expression of wild-type and mutant enzymes in Escherichia coli BL21 as C-terminally His-tagged enzymes; Homo sapiens [Sundararajan 2002]
- expression of wild-type and mutant enzymes in Escherichia coli JM109 as C-terminally His-tagged enzymes; Homo sapiens [Pawelek 2000]
- gene folD for bifunctional dehydrogenase/cyclohydrolase cloned and sequenced; Escherichia coli [D'Ari 1991]
- heterologously overproduced in Escherichia coli with a C-terminal His6-tag; Methanosarcina barkeri [Buchenau 2004]
- hexa-His tagged DHCH1 is expressed in Escherichia coli, production of a genetic knock-out; Leishmania major [Murta 2009]
- null mutation is embryonic lethal at about 12 days gestation, knockout of enzyme establishes the important role of formate production during embryogenesis; Homo sapiens [Christensen 2008]
- the wild type and R653Q mutant pBKeDCS constructs are transformed into Escherichia coli BL21 DE3 to express the full-length protein; Homo sapiens [Christensen 2009]

Purification:
- by anion-exchange chromatography; Homo sapiens [Christensen 2009]
- His-Trap affinity column chromatography and Superdex-S200 gel filtration; Thermoplasma acidophilum DSM 1728 [Kim 2008]
- Ni2+-charged HisTrap column chromatography and Superdex 200 gel filtration; Pseudomonas aeruginosa [Eadsforth 2012b]
- recombinant DHCH1 protein is purified by metal-affinity chromatography; Leishmania major [Murta 2009]
- recombinant His-tagged enzyme by nickel affinity chromatography, cleavage of the His-tag by TEV protease, His affinity chromatography, and gel filtration, to over 95% purity; Leishmania major [Eadsforth 2012a]
- recombinant His-tagged wild-type and mutant enzymes from Escherichia coli by Ni2+-chelate affinity chromatography; Homo sapiens [Pawelek 2000, Sundararajan 2002]
- recombinant N-terminally 6-His-tagged MTHFDC from Escherichia coli strain BL21(DE3) by heat-treatment, nickel affinity chromatography, and gel filtration; Thermoplasma acidophilum [Lee 2011]
- recombinant protein expressed in Escherichia coli; Homo sapiens [Pawelek 1998]
- recombinant protein expressed in Escherichia coli K38; Photobacterium phosphoreum [Pawelek 1996]

Application:
- drug development (the bifunctional enzyme is a target for design of parasite-specific inhibitors as structure-based drugs); Leishmania major [Eadsforth 2012a]
- medicine (enzyme represents a potential pharmaceutical target for manipulation of cell growth and development and hence cancer prevention or treatment); Homo sapiens [Schmidt 2000]
- medicine (the enzyme (MTHFD2) is highly relevant as an anticancer target); Homo sapiens [Gustafsson 2017]

Enzyme: EC 3.5.4.9: methenyltetrahydrofolate cyclohydrolase.
Names used:
- 5,10-methenyltetrahydrofolate cyclohydrolase and 5,10-methenyltetrahydrofolate synthetase might be 2 different enzymes; Rattus norvegicus [Baggott 2003]
- 5,10-CH+-H4PteGlu cyclohydrolase; Pisum sativum [Kirk 1995]
- 5,10-CH+-THF cyclohydrolase; Clostridium perfringens [Aluri 2016]
- 5,10-CH=H4 folate synthetase; Rattus norvegicus [Baggott 2003]
- 5,10-methenyl-THF cyclohydrolase; Mus musculus [Pike 2010, Shin 2014]
- 5,10-methenyltetrahydrofolate cyclohydrolase; Rattus norvegicus, Homo sapiens [Baggott 2003, Kruszyna 2010]
- 5,10-methenyltetrahydrofolate cyclohydrolase/5,10-methylene tetrahydrofolate dehydrogenase; Leishmania major [Murta 2009]
- 5,10-Methenyltetrahydrofolate synthetase; Rattus norvegicus [Baggott 2003]
- 5,10-methylenetetrahydrofolate dehydrogenase/cyclohydrolase; Thermoplasma acidophilum DSM 1728, Thermoplasma acidophilum [Kim 2008, Lee 2011]
- ADE3; Saccharomyces cerevisiae [Christensen 2008]
- bifunctional methylenetetrahydrofolate dehydrogenase-methenyltetrahydrofolate cyclohydrolase; Spodoptera frugiperda [Tremblay 1992]
- bifunctional N5,N10-methylene-H4F dehydrogenase/N5,N10-methenyl-H4F cyclohydrolase (bifunctional enzyme EC 1.5.1.15/EC 3.5.4.9); Methanosarcina barkeri [Buchenau 2004]
- CH+-THF cyclohydrolase; Mus musculus [Shin 2014]
- CHF4CH; Aedes aegypti [Jaffe 1980]
- cyclohydrolase; Homo sapiens [Sundararajan 2002]
- dehydrogenasse-cyclohydrolase-synthetase; Saccharomyces cerevisiae [Christensen 2008]
- DHCH; Leishmania major [Eadsforth 2012a]
- DHCH 1 (isozyme); Leishmania major, Leishmania donovani [Vickers 2009]
- DHCH 2 (isozyme); Leishmania infantum, Leishmania donovani [Vickers 2009]
- DHCH1; Leishmania major [Murta 2009]
- FchA; Clostridium perfringens [Aluri 2016]
- FolD; Pseudomonas aeruginosa [Eadsforth 2012b]
- FolD (bifunctional enzyme EC 1.5.1.15/EC 3.5.4.9); Methanosarcina barkeri [Buchenau 2004]
- methenyl-H4F cyclohydrolase; Methanosarcina barkeri [Buchenau 2004]
- methenyl-tetrahydrofolate cyclohydrolase; Mus musculus [Pike 2010]
- methenyl-THF cyclohydrolase; Mus musculus [Pike 2010]
- methenylH4F cyclohydrolase; Methylorubrum extorquens [Pomper 1999]
- methenyltetrahydrofolate cyclohydrolase; Homo sapiens, Saccharomyces cerevisiae [Christensen 2009, Christensen 2008]
- methenyltetrahydrofolate dehydrogenase/cyclohydrolase; Homo sapiens [Pawelek 2000]
- methylene tetrahydrofolate dehydrogenase/cyclohydrolase; Leishmania major [Murta 2009]
- methylene-tetrahydrofolate dehydrogenase/cyclohydrolase (bifunctional enzyme); Leishmania major, Leishmania infantum, Leishmania donovani [Vickers 2009]
- methyleneH4folate cyclohydrolase; Homo sapiens [Pawelek 2000]
- methylenetetrahydrofolate dehydrogenase-methenyltetrahydrofolate cyclohydrolase-formyltetrahydrofolate synthetase; Homo sapiens [Christensen 2009]
- methylenetetrahydrofolate dehydrogenase/cyclohydrolase; Thermoplasma acidophilum, Homo sapiens [Lee 2011, Hitzel 2018]
- methylenetetrahydrofolate dehydrogenase/methenyltetrahydrofolate cyclohydrolase; Homo sapiens [Shin 2017]
- methylenetetrahydrofolate dehydrogenase/methenyltetrahydrofolate cyclohydrolase/formyltetrahydrofolate synthetase; Homo sapiens [Konrad 2004]
- methylenetetrahydrofolate dehydrogenase/methenyltetrahydrofolate cyclohydrolase/formyltetrahydrofolate synthetase (trifunctional folate enzyme); Homo sapiens [Parle-McDermott 2005]
- MIS1; Saccharomyces cerevisiae [Christensen 2008]
- mosquito cyclohydrolase; Aedes aegypti [Jaffe 1980]
- MTHFD1; Homo sapiens [Konrad 2004, Parle-McDermott 2005, Christensen 2009, Christensen 2008]
- MTHFD2; Homo sapiens [Christensen 2008, Shin 2017, Gustafsson 2017, Hitzel 2018]
- MTHFD2 (bifunctional enzyme possessing methenyl-tetrahydrofolate cyclohydrolase and dehydrogenase activities); Mus musculus [Pike 2010]
- MTHFD2L; Homo sapiens [Shin 2017]
- MTHFD2L (bifunctional enzyme with methylenetetrahydrofolate dehydrogenase and methenyltetrahydrofolate cyclohydrolase activities); Mus musculus [Shin 2014]
- MTHFDC; Thermoplasma acidophilum DSM 1728, Thermoplasma acidophilum [Kim 2008, Lee 2011]
- N5,N10-methylenetetrahydrofolate dehydrogenase-cyclohydrolase (bifunctional enzyme); Pseudomonas aeruginosa [Eadsforth 2012b]
- N5,N10-methylenetetrahydrofolate dehydrogenase/cyclohydrolase; Leishmania major [Eadsforth 2012a]
- N5,N10-methylenetetrahydrofolate dehydrogenase/N5,N10-methenyltetrahydrofolate cyclohydrolase; Leishmania major [Eadsforth 2012a]
- NAD-dependent methylenetetrahydrofolate dehydrogenase-cyclohydrolase; Homo sapiens [Christensen 2008]

References:
[Cossins 1993] Cossins, E.A.; Kirk, C.D.; Imeson, H.C.; Zheng, L.l. Enzymes for synthesis of 10-formyltetrahydrofolate in plants. Characterization of a monofunctional 10-formyltetrahydrofolate synthetase and copurification of 5,10-methylenetetrahydrofolate dehydrogenase and 5,10-methenyltetrahydrofolate cyclohydrolase activities (1993), Adv. Exp. Med. Biol., 338, 707-710.
[Ljungdahl 1986] Ljungdahl, L.G.; Clark, J.E. Purification of 5,10-methenyltetrahydrofolate cyclohydrolase from Clostridium formicoaceticum (1986), Methods Enzymol., 122, 385-391.
[Clark 1982b] Clark, J.E.; Ljungdahl, L.G. Purification and properties of 5,10-methenyltetrahydrofolate cyclohydrolase from Clostridium formicoaceticum (1982), J. Biol. Chem., 257, 3833-3836.
[Jaffe 1980] Jaffe, J.J.; Chrin, L.R.; Smith, R.B. 5,10-Methenyltetrahydrofolate cyclohydrolase and 5-formyltetrahydrofolate cyclodehydrase in Aedes aegypti (1980), Comp. Biochem. Physiol. B, 66, 597-600.
[Tan 1979] Tan, L.U.L.; MacKenzie, R.E. Methylenetetrahydrofolate dehydrogenase-methenyltetrahydrofolate cyclohydrolase-formyltetrahydrofolate synthetase from porcine liver. Location of the activities in two domains of the multifunctional polypeptide (1979), Can. J. Biochem., 57, 806-812.
[Tan 1977] Tan, L.U.L.; Drury, E.J.; MacKenzie, R.E. Methylenetetrahydrofolate dehydrogenase-methenyltetrahydrofolate cyclohydrolase-formyltetrahydrofolate synthetase. A multifunctional protein from porcine liver (1977), J. Biol. Chem., 252, 1117-1122.
[Suzuki 1973] Suzuki, N.; Iwai, K. The occurrence and properties of methenyltetrahydrofolate cyclohydrolase in plants (1973), Plant Cell Physiol., 14, 319-327.
[Tabor 1959] Tabor, H.; Wyngarden, L. The enzymatic formation of formiminotetrahydrofolic acid, 5,10-methenyltetrahydrofolic acid, and 10-formyltetrahydrofolic acid in the metabolism of formiminoglutamic acid (1959), J. Biol. Chem., 234, 1830-1846.
[D'Ari 1991] D'Ari, L.; Rabinowitz, J.C. Purification, characterization, cloning, and amino acid sequence of the bifunctional enzyme 5,10-methylenetetrahydrofolate dehydrogenase/5,10-methenyltetrahydrofolate cyclohydrolase from Escherichia coli (1991), J. Biol. Chem., 266, 23953-23958.
[Tremblay 1992] Tremblay, G.B.; Mejia, N.R.; MacKenzie, R.E. The NADP-dependent methylenetetrahydrofolate dehydrogenase-methenyltetrahydrofolate cyclohydrolase-formyltetrahydrofolate synthetase is not expressed in Spodoptera frugiperda cells (1992), J. Biol. Chem., 267, 8281-8285.
[Pelletier 1994] Pelletier, J.N.; MacKenzie, R.E. Binding to the 2',5'-ADP subsite stimulates cyclohydrolase activity of human NADP+-dependent methylenetetrahydrofolate dehydrogenase/cyclohydrolase (1994), Biochemistry, 33, 1900-1906.
[Kirk 1995] Kirk, C.D.; Chen, L.; Imeson, H.C.; Cossins, E.A. A 5,10-methylenetetrahydrofolate dehydrogenase: 5,10-methenyltetrahydrofolate cyclohydrolase protein from Pisum sativum (1995), Phytochemistry, 39, 1309-1317.
[Pawelek 1996] Pawelek, P.D.; MacKenzie, R.E. Methylenetetrahydrofolate dehydrogenase-cyclohydrolase from Photobacterium phosphoreum shares properties with a mammalian mitochondrial homologue (1996), Biochim. Biophys. Acta, 1296, 47-54.
[Cheung 1997] Cheung, E.; D'Ari, L.; Rabinowitz, J.C.; Dyer, D.H.; Huang, J.Y.; Stoddard, B.L. Purification, crystallization, and preliminary X-ray studies of a bifunctional 5,10-methenyl/methylene tetrahydrofolate cyclohydrolase/dehydrogenase from Escherichia coli (1997), Proteins, 27, 322-324.
[Pomper 1999] Pomper, B.K.; Vorholt, J.A.; Chistoserdova, L.; Lidstrom, M.E.; Thauer, R.K. A methenyl tetrahydromethanopterin cyclohydrolase and a methenyl tetrahydrofolate cyclohydrolase in Methylobacterium extorquens AM1 (1999), Eur. J. Biochem., 261, 475-480.
[Schmidt 2000] Schmidt, A.; Wu, H.; MacKenzie, R.E.; Chen, V.J.; Bewly, J.R.; Ray, J.E.; Toth, J.E; Cygler, M. Structures of three inhibitor complexes provide insight into the reaction mechanism of the human methylenetetrahydrofolate dehydrogenase/cyclohydrolase (2000), Biochemistry, 39, 6325-6335.
[Pawelek 1998] Pawelek, P.D.; MacKenzie, R.E. Methenyltetrahydrofolate cyclohydrolase is rate limiting for the enzymatic conversion of 10-formyltetrahydrofolate to 5,10-methylenetetrahydrofolate in bifunctional dehydrogenase-cyclohydrolase enzymes (1998), Biochemistry, 37, 1109-1115.
[Baggott 2003] Baggott, J.E.; MacKenzie, R.E. 5,10-methenyltetrahydrofolate cyclohydrolase, rat liver and chemically catalysed formation of 5-formyltetrahydrofolate (2003), Biochem. J., 374, 773-778.
[Pawelek 2000] Pawelek, P.D.; Allaire, M.; Cygler, M.; MacKenzie, R.E. Channeling efficiency in the bifunctional methylenetetrahydrofolate dehydrogenase/cyclohydrolase domain: the effects of site-directed mutagenesis of NADP binding residues (2000), Biochim. Biophys. Acta, 1479, 59-68.
[Sundararajan 2002] Sundararajan, S.; MacKenzie, R.E. Residues involved in the mechanism of the bifunctional methylenetetrahydrofolate dehydrogenase-cyclohydrolase: The roles of glutamine 100 and aspartate 125 (2002), J. Biol. Chem., 277, 18703-18709.
[Konrad 2004] Konrad, C.; Mueller, G.A.; Langer, C.; Kuhlenbaeumer, G.; Berger, K.; Nabavi, D.G.; Dziewas, R.; Stoegbauer, F.; Ringelstein, E.B.; Junker, R. Plasma homocysteine, MTHFR C677T, CBS 844ins68bp, and MTHFD1 G1958A polymorphisms in spontaneous cervical artery dissections (2004), J. Neurol., 251, 1242-1248.
[Parle-McDermott 2005] Parle-McDermott, A.; Pangilinan, F.; Mills, J.L.; Signore, C.C.; Molloy, A.M.; Cotter, A.; Conley, M.; Cox, C.; Kirke, P.N.; Scott, J.M.; Brody, L.C. A polymorphism in the MTHFD1 gene increases a mothers risk of having an unexplained second trimester pregnancy loss (2005), Mol. Hum. Reprod., 11, 477-480.
[Kim 2008] Kim, J.H.; Sung, M.W.; Lee, E.H.; Nam, K.H.; Hwang, K.Y. Crystallization and preliminary X-ray diffraction analysis of 5,10-methylenetetrahydrofolate dehydrogenase/cyclohydrolase from Thermoplasma acidophilum DSM 1728 (2008), J. Microbiol. Biotechnol., 18, 283-286.
[Christensen 2009] Christensen, K.E.; Rohlicek, C.V.; Andelfinger, G.U.; Michaud, J.; Bigras, J.L.; Richter, A.; Mackenzie, R.E.; Rozen, R. The MTHFD1 p.Arg653Gln variant alters enzyme function and increases risk for congenital heart defects (2009), Hum. Mutat., 30, 212-220.
[Murta 2009] Murta, S.M.; Vickers, T.J.; Scott, D.A.; Beverley, S.M. Methylene tetrahydrofolate dehydrogenase/cyclohydrolase and the synthesis of 10-CHO-THF are essential in Leishmania major (2009), Mol. Microbiol., 71, 1386-1401.
[Christensen 2008] Christensen, K.E.; Mackenzie, R.E. Mitochondrial methylenetetrahydrofolate dehydrogenase, methenyltetrahydrofolate cyclohydrolase, and formyltetrahydrofolate synthetases (2008), Vitam. Horm., 79, 393-410.
[Pike 2010] Pike, S.T.; Rajendra, R.; Artzt, K.; Appling, D.R. Mitochondrial C1-tetrahydrofolate synthase (MTHFD1L) supports the flow of mitochondrial one-carbon units into the methyl cycle in embryos (2010), J. Biol. Chem., 285, 4612-4620.
[Vickers 2009] Vickers, T.; Murta, S.; Mandell, M.; Beverley, S. The enzymes of the 10-formyl-tetrahydrofolate synthetic pathway are found exclusively in the cytosol of the trypanosomatid parasite Leishmania major (2009), Mol. Biochem. Parasitol., 166, 142-152.
[Kruszyna 2010] Kruszyna, L.; Lianeri, M.; Rydzanicz, M.; Gajecka, M.; Szyfter, K.; Jagodzinski, P.P. Polymorphic variants of folate metabolism genes and the risk of laryngeal cancer (2010), Mol. Biol. Rep., 37, 241-247.
[Lee 2011] Lee, W.H.; Sung, M.W.; Kim, J.H.; Kim, Y.K.; Han, A.; Hwang, K.Y. Crystal structure of bifunctional 5,10-methylenetetrahydrofolate dehydrogenase/cyclohydrolase from Thermoplasma acidophilum (2011), Biochem. Biophys. Res. Commun., 406, 459-463.
[Eadsforth 2012a] Eadsforth, T.C.; Cameron, S.; Hunter, W.N. The crystal structure of Leishmania major N5,N10-methylenetetrahydrofolate dehydrogenase/cyclohydrolase and assessment of a potential drug target (2012), Mol. Biochem. Parasitol., 181, 178-185.
[Buchenau 2004] Buchenau, B.; Thauer, R.K. Tetrahydrofolate-specific enzymes in Methanosarcina barkeri and growth dependence of this methanogenic archaeon on folic acid or p-aminobenzoic acid (2004), Arch. Microbiol., 182, 313-325.
[Shin 2014] Shin, M.; Bryant, J.D.; Momb, J.; Appling, D.R. Mitochondrial MTHFD2L is a dual redox cofactor-specific methylenetetrahydrofolate dehydrogenase/methenyltetrahydrofolate cyclohydrolase expressed in both adult and embryonic tissues (2014), J. Biol. Chem., 289, 15507-15517.
[Eadsforth 2012b] Eadsforth, T.C.; Gardiner, M.; Maluf, F.V.; McElroy, S.; James, D.; Frearson, J.; Gray, D.; Hunter, W.N. Assessment of Pseudomonas aeruginosa N5,N10-methylenetetrahydrofolate dehydrogenase-cyclohydrolase as a potential antibacterial drug target (2012), PLoS ONE, 7, e35973.
[Aluri 2016] Aluri, S.; Sah, S.; Miryala, S.; Varshney, U. Physiological role of FolD (methylenetetrahydrofolate dehydrogenase), FchA (methenyltetrahydrofolate cyclohydrolase) and Fhs (formyltetrahydrofolate synthetase) from Clostridium perfringens in a heterologous model of Escherichia coli (2016), Microbiology, 162, 145-155 .
[Sah 2015] Sah, S.; Varshney, U. Impact of mutating the key residues of a bifunctional 5,10-methylenetetrahydrofolate dehydrogenase-cyclohydrolase from Escherichia coli on its activities (2015), Biochemistry, 54, 3504-3513 .
[Shin 2017] Shin, M.; Momb, J.; Appling, D.R. Human mitochondrial MTHFD2 is a dual redox cofactor-specific methylenetetrahydrofolate dehydrogenase/methenyltetrahydrofolate cyclohydrolase (2017), Cancer Metab., 5, 11 .
[Gustafsson 2017] Gustafsson, R.; Jemth, A.S.; Gustafsson, N.M.; Faernegardh, K.; Loseva, O.; Wiita, E.; Bonagas, N.; Dahllund, L.; Llona-Minguez, S.; Haeggblad, M.; Henriksson, M.; Andersson, Y.; Homan, E.; Helleday, T.; Stenmark, P. Crystal structure of the emerging cancer target MTHFD2 in complex with a substrate-based inhibitor (2017), Cancer Res., 77, 937-948 .
[Hitzel 2018] Hitzel, J.; Lee, E.; Zhang, Y.; Bibli, S.I.; Li, X.; Zukunft, S.; Pflueger, B.; Hu, J.; Schuermann, C.; Vasconez, A.E.; Oo, J.A.; Kratzer, A.; Kumar, S.; Rezende, F.; Josipovic, I.; Thomas, D.; Giral, H.; Schreiber, Y.; Geisslinger, G.; Fork, C.; Yang, X.; Sigala, F.; Romanoski, C.E.; Kroll, J.; Jo, H.; Lan, L.a.n.d. Oxidized phospholipids regulate amino acid metabolism through MTHFD2 to facilitate nucleotide release in endothelial cells (2018), Nat. Commun., 9, 2292 .